Mass isotopomer labeling measurements of intracellular metabolites (red bars, after 8.0 h in growth phase I; green bars, after 14.25 h in growth phase II) arranged by pathways: fractional abundance over mass in context of the metabolic network
Combined Fluxomics and Transcriptomics Analysis of Glucose Catabolism via a Partially Cyclic Pentose Phosphate Pathway in Gluconobacter oxydans 621H. Tanja Hanke, et al. Appl Environ Microbiol. 2013 Apr;79(7):2336-2348. PMC3623255, F2

Mass isotopomer labeling measurements of intracellular metabolites (red bars, after 8.0 h in growth phase I; green bars, after 14.25 h in growth phase II) arranged by pathways: fractional abundance over mass in context of the metabolic network. Error bars indicate standard deviations derived from two technical replicates (phase I) and two independent biological replicates with two technical replicates each (phase II). For abbreviations of flux and metabolite names used in the model, see Table S3.2 and S3.3 in the supplemental material. A switch from predominantly fully labeled mass isotopomers in the EMP and the PPP intermediates to almost naturally labeled TCA cycle intermediates is evident. Analysis of unphosphorylated glucose in the cytoplasm was rendered unfeasible by the large excess of extracellular glucose. Therefore, the labeling pattern of intracellular glucose is not included in the analysis. STD, standard deviation.

Possible Homo sapiens genes, matched automatically to the figure's text: GNE, RPE, EDA, PGP, GLA, MAL
